MNXR95474: Transport into cytosol (diffusion)

Reaction: hexanedioate [side 1] = hexanedioate [side 2]
Mass and charge balanced. Transport between compartments.

The same reaction in each source database:
- BiGG ADPACTD (Transport into cytosol (diffusion)): Adipic acid; hexane-1,6-dioic acid [cytosol] = Adipic acid; hexane-1,6-dioic acid [peroxisome]
- BiGG ADPACtd (Transport of Adipic Acid, Diffusion): Adipic acid; hexane-1,6-dioic acid [extracellular] = Adipic acid; hexane-1,6-dioic acid [cytosol]
- BiGG EX_adpac_e (Exchange of Adipic Acid): Adipic acid; hexane-1,6-dioic acid [model boundary] = Adipic acid; hexane-1,6-dioic acid [extracellular]
- VMH ADPACtd: adipic acid [cytosol] => adipic acid [extracellular]
- VMH ADPACtx: adipic acid [peroxisome] => adipic acid [cytosol]
